Pyruvate fermentation to lactate in Cyprinus carpio (Common carp)

Class: Fermentation

Sub-pathway: (S)-lactate from pyruvate
Step 1 of 1: L-lactate dehydrogenase A chain, gene ldha, UniProt Q9W7K5, EC 1.1.1.27
  (S)-lactate + NAD(+) = pyruvate + NADH + H(+) [RHEA:23444]
  Location: Cytoplasm
